Cadmium (part 26 of 30)
Mus musculus, Comparative Toxicogenomics Database, MeSH D002104

- [Cadmium Chloride results in increased abundance of Cadmium] which results in increased expression of ZFP983 mRNA (PMID 37236586)
- [Cadmium Chloride results in increased abundance of Cadmium] which results in increased expression of ZFP991 mRNA (PMID 37236586)
- [Cadmium Chloride results in increased abundance of Cadmium] which results in decreased expression of ZFP994 mRNA (PMID 37236586)
- [Cadmium Chloride results in increased abundance of Cadmium] which results in decreased expression of ZFR mRNA (PMID 37236586)
- [Cadmium Chloride results in increased abundance of Cadmium] which results in increased expression of ZFYVE1 mRNA (PMID 37236586)
- [Cadmium Chloride results in increased abundance of Cadmium] which results in increased expression of ZFYVE21 mRNA (PMID 37236586)
- [Cadmium Chloride results in increased abundance of Cadmium] which results in increased expression of ZFYVE26 mRNA (PMID 37236586)
- [Cadmium Chloride results in increased abundance of Cadmium] which results in decreased expression of ZG16 mRNA (PMID 37236586)
- [Cadmium Chloride results in increased abundance of Cadmium] which results in decreased expression of ZHX1 mRNA (PMID 37236586)
- [Cadmium Chloride results in increased abundance of Cadmium] which results in decreased expression of ZHX3 mRNA (PMID 28111341)
- [Cadmium Chloride results in increased abundance of Cadmium] which results in increased expression of ZKSCAN14 mRNA (PMID 37236586)
- [Cadmium Chloride results in increased abundance of Cadmium] which affects the expression of ZKSCAN17 mRNA (PMID 28111341)
- [Cadmium Chloride results in increased abundance of Cadmium] which results in decreased expression of ZKSCAN3 mRNA (PMID 37325564)
- [Cadmium Chloride results in increased abundance of Cadmium] which results in decreased expression of ZMIZ1 mRNA (PMID 37236586)
- [Cadmium Chloride results in increased abundance of Cadmium] which results in increased expression of ZMIZ1 mRNA (PMID 28111341)
- [Cadmium Chloride results in increased abundance of Cadmium] which results in decreased expression of ZMPSTE24 mRNA (PMID 37236586)
- [Cadmium Chloride results in increased abundance of Cadmium] which results in increased expression of ZMPSTE24 mRNA (PMID 37325564)
- [Cadmium Chloride results in increased abundance of Cadmium] which results in increased expression of ZMYM3 mRNA (PMID 37236586)
- [Cadmium Chloride results in increased abundance of Cadmium] which affects the expression of ZMYM5 mRNA (PMID 37236586)
- [Cadmium Chloride results in increased abundance of Cadmium] which affects the expression of ZMYND11 mRNA (PMID 37236586)
- [Cadmium Chloride results in increased abundance of Cadmium] which results in decreased expression of ZNG1 mRNA (PMID 37236586)
- [Cadmium Chloride results in increased abundance of Cadmium] which results in decreased expression of ZNHIT1 mRNA (PMID 37236586)
- [Cadmium Chloride results in increased abundance of Cadmium] which results in decreased expression of ZNHIT6 mRNA (PMID 37236586)
- [Cadmium Chloride results in increased abundance of Cadmium] which results in increased expression of ZSCAN20 mRNA (PMID 37236586)
- [Cadmium Chloride results in increased abundance of Cadmium] which results in increased expression of ZSCAN21 mRNA (PMID 37236586)
- [Cadmium Chloride results in increased abundance of Cadmium] which affects the expression of ZSCAN22 mRNA (PMID 28111341)
- [Cadmium Chloride results in increased abundance of Cadmium] which results in increased expression of ZSCAN22 mRNA (PMID 37236586)
- [Cadmium Chloride results in increased abundance of Cadmium] which results in decreased expression of ZSCAN29 mRNA (PMID 37236586)
- [Cadmium Chloride results in increased abundance of Cadmium] which results in increased expression of ZSWIM6 mRNA (PMID 28111341)
- [Cadmium Chloride results in increased abundance of Cadmium] which results in increased expression of ZSWIM7 mRNA (PMID 37236586)
- [Cadmium Chloride results in increased abundance of Cadmium] which results in decreased expression of ZSWIM8 mRNA (PMID 37236586, 37325564)
- [Cadmium Chloride results in increased abundance of Cadmium] which results in decreased expression of ZUP1 mRNA (PMID 37236586)
- [Cadmium Chloride results in increased abundance of Cadmium] which results in increased expression of ZYG11A mRNA (PMID 37236586)
- [Cadmium Chloride results in increased abundance of Cadmium] which results in increased expression of ZYG11B mRNA (PMID 37236586)
- [Cadmium Chloride results in increased abundance of Cadmium] which results in decreased expression of ZZZ3 mRNA (PMID 37236586)

Effects on cell and tissue processes:
- [Cadmium Chloride results in increased abundance of Cadmium] which results in increased actin filament, in Neurons, Cell Line, Tumor (PMID 30614199)
- Cadmium results in increased activation of cysteine-type endopeptidase activity involved in apoptotic process, in Myocytes, Cardiac, Spheroids, Cellular (PMID 29982767)
- MT2A protein inhibits the reaction [Cadmium results in increased activation of cysteine-type endopeptidase activity involved in apoptotic process], in Myocytes, Cardiac, Spheroids, Cellular (PMID 29982767)
- [Cadmium co-treated with Mercury] results in increased adipose tissue development, in Abdomen (PMID 30629257)
- Cadmium results in decreased alkaline phosphatase activity, in Osteoblasts, Cell Line, Transformed, Extracellular Fluid (PMID 33396178)
- Cadmium results in increased alkaline phosphatase activity, in Plasma (PMID 37148155)
- Cadmium inhibits the reaction [[imidacloprid affects amine metabolic process] which results in increased abundance of phytosphingosine], in Liver (PMID 39842396)
- Cadmium affects amino acid metabolic process, in Lung (PMID 27401458)
- [Cadmium affects amino acid metabolic process] which results in increased abundance of Glutamic Acid, in Lung (PMID 27401458)
- [Cadmium affects amino acid metabolic process] which results in increased abundance of Tryptophan, in Lung (PMID 27401458)
- [Cadmium affects amino acid metabolic process] which results in increased abundance of Tyrosine, in Lung (PMID 27401458)
- Cadmium affects androgen metabolic process, in Serum (PMID 31423163)
- [Cadmium affects androgen metabolic process] which results in increased abundance of Androgens, in Serum (PMID 31423163)
- [Cadmium Chloride results in increased abundance of Cadmium] which results in increased apoptotic chromosome condensation, in Cerebral Cortex, Neurons (PMID 32735850)
- [Cadmium Chloride results in increased abundance of Cadmium] which results in increased apoptotic chromosome condensation, in CA3 Region, Hippocampal, Pyramidal Cells (PMID 32735850)
- Curcumin inhibits the reaction [[Cadmium Chloride results in increased abundance of Cadmium] which results in increased apoptotic chromosome condensation], in Cerebral Cortex, Neurons (PMID 32735850)
- Curcumin inhibits the reaction [[Cadmium Chloride results in increased abundance of Cadmium] which results in increased apoptotic chromosome condensation], in CA3 Region, Hippocampal, Pyramidal Cells (PMID 32735850)
- bafilomycin A1 inhibits the reaction [Cadmium results in increased apoptotic DNA fragmentation], in RAW 264.7 Cells (PMID 29111403)
- benzyloxycarbonyl-valyl-alanyl-aspartic acid analog inhibits the reaction [Cadmium results in increased apoptotic DNA fragmentation], in RAW 264.7 Cells (PMID 29111403)
- Cadmium results in increased apoptotic DNA fragmentation, in RAW 264.7 Cells (PMID 29111403)
- Chloroquine inhibits the reaction [Cadmium results in increased apoptotic DNA fragmentation], in RAW 264.7 Cells (PMID 29111403)
- 1,2-bis(2-aminophenoxy)ethane-N,N,N',N'-tetraacetic acid inhibits the reaction [Cadmium results in increased apoptotic process], in RAW 264.7 Cells (PMID 29111403)
- Acetylcysteine inhibits the reaction [[Cadmium Chloride results in increased abundance of Cadmium] which results in increased apoptotic process], in Leydig Cells, Cell Line (PMID 30796935)
- Acetylcysteine inhibits the reaction [Cadmium results in increased apoptotic process], in Leydig Cells, Cell Line, Transformed (PMID 32058163)
- acetylleucyl-leucyl-norleucinal inhibits the reaction [Cadmium results in increased apoptotic process], in RAW 264.7 Cells (PMID 29111403)
- ATG5 protein affects the reaction [Cadmium results in increased apoptotic process], in RAW 264.7 Cells (PMID 29111403)
- bafilomycin A1 inhibits the reaction [Cadmium results in increased apoptotic process], in RAW 264.7 Cells (PMID 29111403)
- benzyloxycarbonyl-valyl-alanyl-aspartic acid analog inhibits the reaction [Cadmium results in increased apoptotic process], in RAW 264.7 Cells (PMID 29111403)
- [Cadmium Chloride results in increased abundance of Cadmium] which results in decreased apoptotic process, in Myoblasts, Cell Line, Transformed (PMID 31048218)
- [Cadmium Chloride results in increased abundance of Cadmium] which results in increased apoptotic process, in Leydig Cells, Cell Line (PMID 30796935, 32199951)
- [Cadmium Chloride results in increased abundance of Cadmium] which results in increased apoptotic process, in Neural Stem Cells, Cells, Cultured (PMID 31614173)
- [Cadmium Chloride results in increased abundance of Cadmium] which results in increased apoptotic process, in Liver (PMID 33359024)
- [Cadmium Chloride results in increased abundance of Cadmium] which results in increased apoptotic process, in Kidney Tubules, Epithelial Cells (PMID 33398418)
- [Cadmium Chloride results in increased abundance of Cadmium] which results in increased apoptotic process, in Testis (PMID 28119612, 34791780)
- [Cadmium Chloride results in increased abundance of Cadmium] which results in increased apoptotic process, in Seminiferous Tubules (PMID 35870590)
- [Cadmium Chloride results in increased abundance of Cadmium] which results in increased apoptotic process, in Kidney (PMID 26912277)
- Cadmium results in increased apoptotic process, in Liver (PMID 17897638)
- Cadmium results in increased apoptotic process, in Testis (PMID 31423163)
- Cadmium results in increased apoptotic process, in Thymocytes (PMID 23315796)
- Cadmium results in increased apoptotic process, in RAW 264.7 Cells (PMID 29111403)
- Cadmium results in increased apoptotic process, in Germ Cells (PMID 34998821)
- Cadmium results in increased apoptotic process, in Decidua (PMID 39892737)
- Cadmium results in increased apoptotic process, in Testis, Cell Line, Transformed (PMID 30717178)
- Cadmium results in increased apoptotic process, in Sertoli Cells, Cell Line, Transformed (PMID 30029485)
- Cadmium results in increased apoptotic process, in Leydig Cells, Cell Line, Transformed (PMID 32058163)
- Cadmium results in increased apoptotic process, in Cerebral Cortex, Astrocytes, Cells, Cultured (PMID 26248512)
- Cadmium results in increased apoptotic process, in Kidney Tubules, Epithelial Cells (PMID 36983052)
- Cadmium results in increased apoptotic process, in Skin, Fibroblasts, Cells, Cultured (PMID 27147508)
- caffeic acid phenethyl ester inhibits the reaction [[Cadmium Chloride results in increased abundance of Cadmium] which results in increased apoptotic process], in Testis (PMID 34791780)
- calpeptin inhibits the reaction [Cadmium results in increased apoptotic process], in RAW 264.7 Cells (PMID 29111403)
- Chloroquine inhibits the reaction [Cadmium results in increased apoptotic process], in RAW 264.7 Cells (PMID 29111403)
- [Copper co-treated with Lead co-treated with Cadmium co-treated with Zinc co-treated with Mercury co-treated with Chromium co-treated with Manganese co-treated with Nickel] results in increased apoptotic process, in Epidermis, Cell Line (PMID 28035397)
- Cyclosporine inhibits the reaction [Cadmium results in increased apoptotic process], in Thymocytes (PMID 23315796)
- [Egtazic Acid co-treated with 1,2-bis(2-aminophenoxy)ethane-N,N,N',N'-tetraacetic acid] inhibits the reaction [Cadmium results in increased apoptotic process], in RAW 264.7 Cells (PMID 29111403)
- Egtazic Acid inhibits the reaction [Cadmium results in increased apoptotic process], in RAW 264.7 Cells (PMID 29111403)
- NFE2L2 protein affects the reaction [[Cadmium Chloride results in increased abundance of Cadmium] which results in increased apoptotic process], in Kidney Tubules, Epithelial Cells (PMID 33398418)
- NPS R-467 inhibits the reaction [Cadmium results in increased apoptotic process], in Kidney Tubules, Epithelial Cells (PMID 36983052)
- Polydeoxyribonucleotides inhibits the reaction [[Cadmium Chloride results in increased abundance of Cadmium] which results in increased apoptotic process], in Testis (PMID 28119612)
- Selenium inhibits the reaction [Cadmium results in increased apoptotic process], in Leydig Cells, Cell Line, Transformed (PMID 32058163)
- sodium bisulfide inhibits the reaction [[Cadmium Chloride results in increased abundance of Cadmium] which results in decreased apoptotic process], in Myoblasts, Cell Line, Transformed (PMID 31048218)
- sulforaphane affects the reaction [Cadmium results in increased apoptotic process], in Testis, Cell Line, Transformed (PMID 30717178)
- sulforaphane inhibits the reaction [Cadmium results in increased apoptotic process], in Sertoli Cells, Cell Line, Transformed (PMID 30029485)
- [Cadmium Chloride results in increased abundance of Cadmium] which results in increased astrocyte differentiation, in Neural Stem Cells (PMID 33387572)
- Cadmium results in decreased ATP biosynthetic process, in Spermatozoa (PMID 27289041)
- [Cadmium Chloride results in increased abundance of Cadmium] which affects ATP hydrolysis activity, in Liver, Cell Line (PMID 34952138)
- Cadmium affects ATP metabolic process, in Kidney Tubules, Cell Line, Transformed, Mitochondria (PMID 28286268)
- [Cadmium affects ATP metabolic process] which results in decreased abundance of Adenosine Triphosphate, in Kidney Tubules, Cell Line, Transformed, Mitochondria (PMID 28286268)
- [Cadmium Chloride results in increased abundance of Cadmium] which affects ATP metabolic process, in Insulin-Secreting Cells, Cells, Cultured (PMID 33038468)
- [Cadmium Chloride results in increased abundance of Cadmium] which affects ATP metabolic process, in Liver, Cell Line, Intracellular Space (PMID 34952138)
- [Cadmium Chloride results in increased abundance of Cadmium] which affects ATP metabolic process, in Neurons, Cell Line, Tumor (PMID 36336035)
- [Cadmium Chloride results in increased abundance of Cadmium] which affects ATP metabolic process, in Hippocampus, Neurons, Cells, Cultured (PMID 36336035)
- [[Cadmium Chloride results in increased abundance of Cadmium] which affects ATP metabolic process] which results in decreased abundance of Adenosine Triphosphate, in Insulin-Secreting Cells, Cells, Cultured (PMID 33038468)
- [[Cadmium Chloride results in increased abundance of Cadmium] which affects ATP metabolic process] which results in decreased abundance of Adenosine Triphosphate, in Neurons, Cell Line, Tumor (PMID 36336035)
- [[Cadmium Chloride results in increased abundance of Cadmium] which affects ATP metabolic process] which results in decreased abundance of Adenosine Triphosphate, in Hippocampus, Neurons, Cells, Cultured (PMID 36336035)
- [[Cadmium Chloride results in increased abundance of Cadmium] which affects ATP metabolic process] which results in increased abundance of Adenosine Triphosphate, in Liver, Cell Line, Intracellular Space (PMID 34952138)
- Resveratrol inhibits the reaction [[Cadmium affects ATP metabolic process] which results in decreased abundance of Adenosine Triphosphate], in Kidney Tubules, Cell Line, Transformed, Mitochondria (PMID 28286268)
- SIRT3 protein affects the reaction [Resveratrol inhibits the reaction [[Cadmium affects ATP metabolic process] which results in decreased abundance of Adenosine Triphosphate]], in Kidney Tubules, Cell Line, Transformed, Mitochondria (PMID 28286268)
- Cadmium promotes the reaction [[FOXO3 results in increased autophagy] which results in increased autophagic cell death], in Mesenchymal Stem Cells (PMID 27492225)
- [[Cadmium Chloride results in increased abundance of Cadmium] which results in increased autophagosome assembly] which results in increased autophagosome, in Liver, Cell Line (PMID 34952138)
- [[Cadmium Chloride results in increased abundance of Cadmium] which results in increased autophagosome assembly] which results in increased autophagosome, in Liver (PMID 34952138)
- Cadmium results in increased autophagosome, in Kidney (PMID 37270049)
- [Cadmium results in increased autophagy] which results in increased autophagosome, in Bone Marrow, Mesenchymal Stem Cells, Cells, Cultured (PMID 30324847)
- PINK1 protein affects the reaction [[[Cadmium Chloride results in increased abundance of Cadmium] which results in increased autophagosome assembly] which results in increased autophagosome], in Liver, Cell Line (PMID 34952138)
- [Cadmium Chloride results in increased abundance of Cadmium] which results in increased autophagosome assembly, in Liver, Cell Line (PMID 31862506, 34952138)
- [Cadmium Chloride results in increased abundance of Cadmium] which results in increased autophagosome assembly, in Liver (PMID 31862506, 34952138)
- Cadmium results in increased autophagosome assembly, in Mesenchymal Stem Cells (PMID 27492225)
- FOXO3 affects the reaction [Cadmium results in increased autophagosome assembly], in Mesenchymal Stem Cells (PMID 27492225)
- [Cadmium Chloride results in increased abundance of Cadmium] inhibits the reaction [bafilomycin A1 results in increased autophagosome-lysosome fusion], in Liver, Cell Line (PMID 31862506)
- [Cadmium Chloride results in increased abundance of Cadmium] inhibits the reaction [Sirolimus results in increased autophagosome-lysosome fusion], in Liver, Cell Line (PMID 31862506)
- [Cadmium Chloride results in increased abundance of Cadmium] which results in decreased autophagosome-lysosome fusion, in Liver, Cell Line (PMID 31862506)
- [Cadmium Chloride results in increased abundance of Cadmium] which results in decreased autophagosome-lysosome fusion, in Liver (PMID 31862506)
- Cadmium results in increased autophagy, in Bone Marrow, Mesenchymal Stem Cells, Cells, Cultured (PMID 30324847)
- Cadmium results in increased autophagy of mitochondrion, in Brain (PMID 25464205)
- Cyclosporine inhibits the reaction [Cadmium results in increased autophagy of mitochondrion], in Brain (PMID 25464205)
- [Cadmium Chloride results in increased abundance of Cadmium] which results in decreased axonal spine, in Neurons, Cell Line, Tumor (PMID 30614199)
- [Cadmium Chloride results in increased abundance of Cadmium] which results in decreased B cell lineage commitment, in Hematopoietic Stem Cells, B-Lymphocytes (PMID 29939372)
- Cadmium affects behavior (PMID 31491373)
- Cadmium promotes the reaction [ITPR3 mutant form results in increased behavioral fear response] (PMID 37047547)
- Cadmium results in decreased behavioral fear response, in Hippocampus (PMID 32617577)
- [ITPR3 mutant form results in increased susceptibility to Cadmium] which results in increased behavioral fear response (PMID 37047547)
- MAP2K5 inhibits the reaction [Cadmium results in decreased behavioral fear response], in Hippocampus (PMID 32617577)
- Cadmium affects bile acid metabolic process, in Serum (PMID 35934034)
- Cadmium affects bile acid metabolic process, in Liver (PMID 35934034)
- Cadmium affects bile acid metabolic process, in Intestines (PMID 35934034)
- [Cadmium affects bile acid metabolic process] which results in increased abundance of Bile Acids and Salts, in Serum (PMID 35934034)
- [Cadmium affects bile acid metabolic process] which results in increased abundance of Bile Acids and Salts, in Liver (PMID 35934034)
- [Cadmium affects bile acid metabolic process] which results in increased abundance of Bile Acids and Salts, in Intestines (PMID 35934034)
- [Cadmium affects bile acid metabolic process] which results in increased abundance of tauromuricholic acid, in Intestines (PMID 35934034)
- [Cadmium co-treated with Arsenic co-treated with Mercury co-treated with Diclofenac co-treated with flumequine] affects bile acid metabolic process, in Plasma (PMID 38945390)
- [Cadmium co-treated with Arsenic co-treated with Mercury co-treated with Diclofenac co-treated with flumequine] affects bile acid metabolic process, in Liver (PMID 38945390)
- [[Cadmium co-treated with Arsenic co-treated with Mercury co-treated with Diclofenac co-treated with flumequine] affects bile acid metabolic process] which results in decreased abundance of Bile Acids and Salts, in Plasma (PMID 38945390)
- [[Cadmium co-treated with Arsenic co-treated with Mercury co-treated with Diclofenac co-treated with flumequine] affects bile acid metabolic process] which results in increased abundance of Bile Acids and Salts, in Liver (PMID 38945390)
- [Cadmium results in decreased multicellular organismal homeostasis] which affects bile acid metabolic process, in Body Regions (PMID 31491373)
- fexaramine inhibits the reaction [[Cadmium affects bile acid metabolic process] which results in increased abundance of Bile Acids and Salts], in Serum (PMID 35934034)
- fexaramine inhibits the reaction [[Cadmium affects bile acid metabolic process] which results in increased abundance of Bile Acids and Salts], in Liver (PMID 35934034)
- [Neomycin co-treated with Ampicillin co-treated with Vancomycin co-treated with Metronidazole] inhibits the reaction [[Cadmium affects bile acid metabolic process] which results in increased abundance of Bile Acids and Salts], in Serum (PMID 35934034)
- [Neomycin co-treated with Ampicillin co-treated with Vancomycin co-treated with Metronidazole] inhibits the reaction [[Cadmium affects bile acid metabolic process] which results in increased abundance of Bile Acids and Salts], in Liver (PMID 35934034)
- Sodium Selenite inhibits the reaction [[[Cadmium co-treated with Arsenic co-treated with Mercury co-treated with Diclofenac co-treated with flumequine] affects bile acid metabolic process] which results in decreased abundance of Bile Acids and Salts], in Plasma (PMID 38945390)
- Sodium Selenite inhibits the reaction [[[Cadmium co-treated with Arsenic co-treated with Mercury co-treated with Diclofenac co-treated with flumequine] affects bile acid metabolic process] which results in increased abundance of Bile Acids and Salts], in Liver (PMID 38945390)
- [Cadmium Chloride results in increased abundance of Cadmium] which results in decreased bone development, in Tibia, Cancellous Bone (PMID 31793751)
- Cadmium results in decreased bone growth, in Femur, Cancellous Bone (PMID 38896780)
- NFE2L2 protein affects the reaction [Cadmium results in decreased bone growth], in Femur, Cancellous Bone (PMID 38896780)
- [Cadmium Chloride results in increased abundance of Cadmium] which results in increased bone resorption, in Bone and Bones (PMID 31793751)
- [Cadmium Chloride results in increased abundance of Cadmium] which affects brain development, in Embryo, Mammalian, Brain (PMID 35770551)
- [Cadmium Chloride results in increased abundance of Cadmium] which affects cadmium ion homeostasis, in Lung (PMID 37022104)
- [[Cadmium Chloride results in increased abundance of Cadmium] which affects cadmium ion homeostasis] which results in increased abundance of Cadmium, in Lung (PMID 37022104)
- Cadmium results in increased calcium ion export, in Skin, Fibroblasts, Extracellular Fluid (PMID 27147508)
- 1,2-bis(2-aminophenoxy)ethane N,N,N',N'-tetraacetic acid acetoxymethyl ester inhibits the reaction [[Cadmium co-treated with TNFSF11 protein co-treated with CSF1R protein] affects calcium ion homeostasis], in Bone Marrow, Monocytes, Cells, Cultured, Intracellular Space (PMID 32522522)
- Cadmium affects calcium ion homeostasis, in Urine (PMID 37148155)
- [Cadmium affects calcium ion homeostasis] which results in increased abundance of Calcium, in Urine (PMID 37148155)
- [Cadmium co-treated with TNFSF11 protein co-treated with CSF1R protein] affects calcium ion homeostasis, in Bone Marrow, Monocytes, Cells, Cultured, Intracellular Space (PMID 32522522)
- [Cadmium Chloride results in increased abundance of Cadmium] which affects calcium-mediated signaling, in CA1 Region, Hippocampal, Neurons (PMID 38579196)
- [Cadmium co-treated with imidacloprid] affects carboxylic acid metabolic process, in Liver (PMID 39842396)
- [[Cadmium co-treated with imidacloprid] affects carboxylic acid metabolic process] which results in decreased abundance of Diethylhexyl Phthalate, in Liver (PMID 39842396)
- Cadmium results in increased cardiac muscle cell apoptotic process, in Myocytes, Cardiac, Spheroids, Cellular (PMID 29982767)
- MT2A protein inhibits the reaction [Cadmium results in increased cardiac muscle cell apoptotic process], in Myocytes, Cardiac, Spheroids, Cellular (PMID 29982767)
- [Cadmium Chloride results in increased abundance of Cadmium] which results in increased carnitine biosynthetic process, in Lung (PMID 30529385)
- [Cadmium Chloride results in increased abundance of Cadmium] which affects cell-cell junction maintenance, in Sertoli Cells (PMID 28119612)
- [[Cadmium Chloride results in increased abundance of Cadmium] which affects establishment of Sertoli cell barrier] which results in decreased cell-cell junction maintenance, in Sertoli Cells (PMID 28119612)
- Polydeoxyribonucleotides inhibits the reaction [[[Cadmium Chloride results in increased abundance of Cadmium] which affects establishment of Sertoli cell barrier] which results in decreased cell-cell junction maintenance], in Sertoli Cells (PMID 28119612)
- Polydeoxyribonucleotides inhibits the reaction [[Cadmium Chloride results in increased abundance of Cadmium] which results in decreased cell-cell junction maintenance], in Sertoli Cells (PMID 28119612)
- 1,2-bis(2-aminophenoxy)ethane N,N,N',N'-tetraacetic acid acetoxymethyl ester inhibits the reaction [Cadmium results in increased cell death], in Cerebral Cortex, Astrocytes, Cells, Cultured (PMID 26248512)
- 2-(4-morpholinyl)-8-phenyl-4H-1-benzopyran-4-one promotes the reaction [pyrazolanthrone inhibits the reaction [Cadmium results in increased cell death]], in Cerebral Cortex, Astrocytes, Cells, Cultured (PMID 26248512)
- ATG7 protein affects the reaction [Cadmium results in increased cell death], in Bone Marrow, Mesenchymal Stem Cells, Cells, Cultured (PMID 30324847)
- [Cadmium Chloride results in increased abundance of Cadmium] which results in increased cell death, in Neurons, Cell Line, Tumor (PMID 30614199)
- [Cadmium Chloride results in increased abundance of Cadmium] which results in increased cell death, in CA3 Region, Hippocampal (PMID 32735850)
- [Cadmium Chloride results in increased abundance of Cadmium] which results in increased cell death, in Cerebral Cortex (PMID 32735850)
- [Cadmium co-treated with Dextran Sulfate] results in increased cell death, in Intestines, Goblet Cells (PMID 32711312)
- Cadmium results in increased cell death, in Bone Marrow, Mesenchymal Stem Cells, Cells, Cultured (PMID 30324847)
- Cadmium results in increased cell death, in Cerebral Cortex, Astrocytes, Cells, Cultured (PMID 26248512)
- Cadmium results in increased cell death, in Intestines, Goblet Cells (PMID 32711312)
- Curcumin inhibits the reaction [[Cadmium Chloride results in increased abundance of Cadmium] which results in increased cell death], in CA3 Region, Hippocampal (PMID 32735850)
- Curcumin inhibits the reaction [[Cadmium Chloride results in increased abundance of Cadmium] which results in increased cell death], in Cerebral Cortex (PMID 32735850)
- pyrazolanthrone inhibits the reaction [Cadmium results in increased cell death], in Cerebral Cortex, Astrocytes, Cells, Cultured (PMID 26248512)
- pyrazolanthrone promotes the reaction [2-(4-morpholinyl)-8-phenyl-4H-1-benzopyran-4-one inhibits the reaction [Cadmium results in increased cell death]], in Cerebral Cortex, Astrocytes, Cells, Cultured (PMID 26248512)
- [SLC47A1 protein results in increased susceptibility to Cadmium] which results in increased cell death, in HEK293 Cells (PMID 27871888)
- TFE3 protein affects the reaction [Cadmium results in increased cell death], in Bone Marrow, Mesenchymal Stem Cells, Cells, Cultured (PMID 30324847)
- U 0126 inhibits the reaction [Cadmium results in increased cell death], in Cerebral Cortex, Astrocytes, Cells, Cultured (PMID 26248512)
- [Cadmium Chloride results in increased abundance of Cadmium] which results in decreased cell fate commitment, in Lateral Ventricles, Neural Stem Cells, Cells, Cultured (PMID 36114956)
- [[Cadmium Chloride results in increased abundance of Cadmium] which results in decreased cell fate commitment] which results in decreased neuron maturation, in Lateral Ventricles, Neural Stem Cells, Cells, Cultured (PMID 36114956)
- [1,2-bis(2-aminophenoxy)ethane-N,N,N',N'-tetraacetic acid co-treated with Egtazic Acid] inhibits the reaction [Cadmium results in decreased cell population proliferation], in RAW 264.7 Cells (PMID 29111403)
- 1,2-bis(2-aminophenoxy)ethane-N,N,N',N'-tetraacetic acid inhibits the reaction [Cadmium results in decreased cell population proliferation], in RAW 264.7 Cells (PMID 29111403)
- 3-(2,4-dichloro-5-methoxyphenyl)-2-sulfanyl-4(3H)-quinazolinone promotes the reaction [[Cadmium Chloride results in increased abundance of Cadmium] which results in decreased cell population proliferation], in Liver, Cell Line (PMID 34952138)
- Acetylcysteine inhibits the reaction [Cadmium results in decreased cell population proliferation], in RAW 264.7 Cells (PMID 29111403)
- acetylleucyl-leucyl-norleucinal inhibits the reaction [Cadmium results in decreased cell population proliferation], in RAW 264.7 Cells (PMID 29111403)
- bafilomycin A1 inhibits the reaction [Cadmium results in decreased cell population proliferation], in RAW 264.7 Cells (PMID 29111403)
